Reaction: H2O + 3-[4-(Benzyloxy)-3-methoxyphenyl]-3-hydroxy-2-(2-methoxyphenoxy)propyl(methyl-4-O-methyl-alpha-D-glucopyranosid)uronate <-> 3-[4-(Benzyloxy)-3-methoxyphenyl]-3-hydroxy-2-(2-methoxyphenoxy)propanol + Methyl 4-O-methyl-alpha-D-glucopyranosiduronic acid (SABIO-RK)

Cerrena unicolor: Carboxylic ester hydrolases (EC 3.1.1), A0A0A7EQR3. Source: Improved biomass degradation using fungal glucuronoyl-esterases-hydrolysis of natural corn fiber substrate (PMID 26712478).
  - 3-[4-(Benzyloxy)-3-methoxyphenyl]-3-hydroxy-2-(2-methoxyphenoxy)propyl(methyl-4-O-methyl-alpha-D-glucopyranosid)uronate + H2O => 3-[4-(Benzyloxy)-3-methoxyphenyl]-3-hydroxy-2-(2-methoxyphenoxy)propanol + Methyl 4-O-methyl-alpha-D-glucopyranosiduronic acid; rate law Michaelis-Menten; recombinant; pH 6, 30 °C; concentration(unknown compound) 5e-08 M, kcat/Km(3-[4-(Benzyloxy)-3-methoxyphenyl]-3-hydroxy-2-(2-methoxyphenoxy)propyl(methyl-4-O-methyl-alpha-D-glucopyranosid)uronate) 8.3e+04 M^-1 s^-1, Vmax 0.005933 mol s^-1 g^-1, concentration(3-[4-(Benzyloxy)-3-methoxyphenyl]-3-hydroxy-2-(2-methoxyphenoxy)propyl(methyl-4-O-methyl-alpha-D-glucopyranosid)uronate) 2.5e-05 to 0.01 M, kcat 285 ± 22 s^-1, Km(3-[4-(Benzyloxy)-3-methoxyphenyl]-3-hydroxy-2-(2-methoxyphenoxy)propyl(methyl-4-O-methyl-alpha-D-glucopyranosid)uronate) 0.0034 ± 0.0007 M
Schizophyllum commune: Carboxylic ester hydrolases (EC 3.1.1), SCHCODRAFT_238770 (D8QLP9). Source: Improved biomass degradation using fungal glucuronoyl-esterases-hydrolysis of natural corn fiber substrate (PMID 26712478).
  - 3-[4-(Benzyloxy)-3-methoxyphenyl]-3-hydroxy-2-(2-methoxyphenoxy)propyl(methyl-4-O-methyl-alpha-D-glucopyranosid)uronate + H2O => 3-[4-(Benzyloxy)-3-methoxyphenyl]-3-hydroxy-2-(2-methoxyphenoxy)propanol + Methyl 4-O-methyl-alpha-D-glucopyranosiduronic acid; rate law Michaelis-Menten; recombinant; pH 6, 30 °C; concentration(3-[4-(Benzyloxy)-3-methoxyphenyl]-3-hydroxy-2-(2-methoxyphenoxy)propyl(methyl-4-O-methyl-alpha-D-glucopyranosid)uronate) 2.5e-05 to 0.01 M, kcat/Km(3-[4-(Benzyloxy)-3-methoxyphenyl]-3-hydroxy-2-(2-methoxyphenoxy)propyl(methyl-4-O-methyl-alpha-D-glucopyranosid)uronate) 8.9e+04 M^-1 s^-1, Km(3-[4-(Benzyloxy)-3-methoxyphenyl]-3-hydroxy-2-(2-methoxyphenoxy)propyl(methyl-4-O-methyl-alpha-D-glucopyranosid)uronate) 0.0014 ± 0.0003 M, kcat 125 ± 6.9 s^-1, concentration(unknown compound) 5e-08 M, Vmax 0.0031 mol s^-1 g^-1